Role of BCAA metabolism in cancer progression
MULTIFACETED ROLE OF BRANCHED-CHAIN AMINO ACID METABOLISM IN CANCER. Hui Peng, et al. Oncogene. ;39(44):6747-6756. PMC7606751, Figure 1

BCAAs (i.e, Val, valine; Ile, isoleucine; Leu, leucine) are transported by LATs into the cell and reversibly metabolized by branched-chain amino acid transaminases (BCATs), followed by irreversible decarboxylation of branched-chain α-keto acids (BCKAs, i.e, KMV, α-keto-β-methylvalerate; KIV, α-ketoisovalerate; KIC, α-ketoisocaproate) by the branched-chain α-keto acid dehydrogenase (BCKDH) complex. The activity of the BCKDH complex is determined by its phosphorylation status modulated by a pair of enzymes, branched-chain keto acid dehydrogenase kinase (BCKDK) and Mg2+/Mn2+-dependent 1K protein phosphatase (PPM1K). Along the BCAA metabolic pathway, BCAAs (especially Leu), α-ketoglutarate (α-KG), glutamate (Glu), BCKDK, BCKDH, and PPM1K have been demonstrated to play significant roles in cancer progression via various mechanisms, which are highlighted in the colored boxes. The end products of BCAA catabolism, acetyl-coenzyme A (acetyl-CoA) and succinyl-CoA, were shown to contribute to 1-3% of the intermediates of the tricarboxylic acid (TCA) cycle, but their roles in cancers remain to be investigated. EMT, epithelial-mesenchymal transition; mTORC1, mechanistic target of rapamycin complex 1; TET, ten-eleven translocation; GSH, glutathione; ROS, reactive oxygen species.

Automatic matches of the figure's words to Homo sapiens gene names (unchecked): LAT, TET2, MEIS1, PPM1K, BCKDHA, BCKDK, SRC
